Reaction: Lecithin (MNXM1107699) + Retinol-(cellular-retinol-binding-protein) (MNXM729116) = Retinyl-ester-(cellular-retinol-binding-protein) (MNXM165114) + 3-Lysolecithin (MNXM733538)
Not balanced or not checked.
Compounds:
- Lecithin (MNXM1107699; seedM:cpd11624), C10H18NO8P*2, charge 0, SMILES [*]C(=O)OCC(COP(=O)([O-])OCC[N+](C)(C)C)OC([*])=O
- Retinol-(cellular-retinol-binding-protein) (MNXM729116; seedM:cpd12577)
- Retinyl-ester-(cellular-retinol-binding-protein) (MNXM165114; keggC:C04680), C21H29O2*, charge 0, SMILES [*]C(=O)OC/C=C(C)/C=C/C=C(C)/C=C/C1=C(C)CCCC1(C)C
- 3-Lysolecithin (MNXM733538; seedM:cpd02603), C9H19NO7P*, charge 0, SMILES [*]C(=O)O[C@H](CO)COP(=O)([O-])OCC[N+](C)(C)C

The same reaction in each source database:
- ModelSEED: Lecithin + Retinol-(cellular-retinol-binding-protein) = 3-Lysolecithin + Retinyl-ester-(cellular-retinol-binding-protein)

Names: Phosphatidylcholine:retinol-(cellular-retinol-binding-protein) O-acyltransferase; O-acyltransferase; Phosphatidylcholine:retinol-(cellular-retinol-binding-protein); R04514; phosphatidylcholine--retinol O-acyltransferase
EC numbers: 2.3.1.135 (phosphatidylcholine--retinol O-acyltransferase)
Source identifiers: ModelSEED rxn06717
MetaNetX MNXR148788
